Adenosine 5'-phosphoramidate (cpd02402) in ModelSEED biochemistry

formula C10H14N6O6P, charge -1, mass 345.0; SMILES Nc1ncnc2c1ncn2[C@@H]1O[C@H](COP(N)(=O)[O-])[C@@H](O)[C@H]1O; InChIKey LDEMREUBLBGZBO-KQYNXXCUSA-M

Synonyms: 5'-O-(aminophosphinato)adenosine; AMP-NH2; adenosine 5'-phosphoramidate anion; adenosine-5'-monophosphoramidate

KEGG C03851; MetaCyc CPD-487; ChEBI 57890

Formed in:
- NH3 + APS => Sulfate + 2 H+ + Adenosine 5'-phosphoramidate (rxn01185, EC 2.7.7.51)
Consumed in:
- H2O + Adenosine 5'-phosphoramidate => NH3 + AMP (rxn23019, EC 3.9.1.-)